# CNTF-CNTFR-IL6ST-LIFR complex

Organism: Homo sapiens
Source: CORUM
Cell line: EW-1 cells
Purification: cross-linking study
Reference: PMID 8385113

Cross-linking of CNTF to LIFR beta and gp130 (IL6ST) is only observed in the presence of CNTFR alpha.

Subunits (4):
- CNTF (ciliary neurotrophic factor): Ciliary neurotrophic factor
- CNTFR (ciliary neurotrophic factor receptor): Ciliary neurotrophic factor receptor subunit alpha
- IL6ST (interleukin 6 cytokine family signal transducer): Interleukin-6 receptor subunit beta
- LIFR (LIF receptor subunit alpha): Leukemia inhibitory factor receptor

Synonyms: CNTF-CNTFR-gp130-LIFR complex
Functions: cytokine-mediated signaling pathway; ciliary neurotrophic factor-mediated signaling pathway
Drugs: Sarilumab, satralizumab and tocilizumab are monoclonal antibodies that specifically target IL6R to inhibit IL-6 signaling (PMID: 16102523, 28579757; 33781948). Binding to IL6ST in the IL-11 receptor has not been described. Oprelvekin binds to IL6ST when IL6ST is part of the IL11 receptor IL-11RA-IL6ST to activate IL11 signaling. However, an effect of oprelvekin on LIF signaling has not been described.
